Peroxiredoxin 2 induced ovarian failure
Organism: Mus musculus. WikiPathways WP4835.
Classified as: c-Jun N-terminal kinases MAPK signaling pathway; ovarian dysfunction; signaling pathway

This pathway summarizes the influence of reactive oxygen species on ovarian aging, ovarian failure and therefore female infertility.

Interactions (the order is not curated; it follows the arrows of the diagram):
1. Aging stimulates Reactive oxygen species
2. Reactive oxygen species stimulates JNK
3. JNK -| StAR
4. JNK stimulates The number of follicles and Corpora lutea declines
5. JNK stimulates Bax
6. StAR binds CYP11A1
7. CYP11A1 binds 3Beta-HSD (Hsd3b3)
8. 3Beta-HSD (Hsd3b3) stimulates Progesterone
9. 3Beta-HSD (Hsd3b3) stimulates Estradiol-17beta
10. Progesterone -| Ovarian functional degeneration
11. Ovarian functional degeneration stimulates Apoptosis
12. Ovarian functional degeneration stimulates Ovarian failure
13. Apoptosis stimulates Ovarian failure
14. Estradiol-17beta -| Ovarian functional degeneration
15. The number of follicles and Corpora lutea declines stimulates Size of ovaries decline
16. Size of ovaries decline stimulates Ovarian structural degeneration
17. Ovarian structural degeneration stimulates Apoptosis
18. Ovarian structural degeneration stimulates Ovarian failure
19. Bax stimulates Cytochrome c (Cycs)
20. Cytochrome c (Cycs) stimulates Caspase-3 (Casp3)
21. Caspase-3 (Casp3) stimulates PARP
22. PARP stimulates Apoptosis
23. Peroxiredoxin-2 (Prdx2) -| Reactive oxygen species
24. Peroxiredoxin-2 (Prdx2) -| JNK

Genes and proteins (8): Cycs, Cyp11a1, Hsd3b3, JNK, Casp3, Star, Prdx2, Bax

Metabolites: Reactive oxygen species, Estradiol-17beta, Progesterone, PARP

Notes on components:
- CYP11A1: Mitochondrial
- StAR: Mitichondrial
References:
- Park SJ et al. (2018) Peroxiredoxin 2 deficiency accelerates age-related ovarian failure through the reactive oxygen species-mediated JNK pathway in mice. Free Radic Biol Med. PMID 29778464